Air Pollutants (part 20 of 49)
Mus musculus, Comparative Toxicogenomics Database, MeSH D000393

- [Air Pollutants results in increased abundance of [Ozone co-treated with Soot]] which results in decreased expression of IFI27L2A mRNA (PMID 34911549)
- [Air Pollutants results in increased abundance of Ozone] which results in decreased expression of IFI27L2A mRNA (PMID 34911549)
- [Air Pollutants results in increased abundance of Particulate Matter] which results in decreased expression of IFI27L2A mRNA (PMID 36008994)
- [Air Pollutants results in increased abundance of Ozone] which results in decreased expression of IFI44 mRNA (PMID 34911549)
- [Air Pollutants results in increased abundance of Particulate Matter] which results in decreased expression of IFI44L mRNA (PMID 36008994)
- [Air Pollutants results in increased abundance of [Ozone co-treated with Soot]] which results in decreased expression of IFI47 mRNA (PMID 34911549)
- [Air Pollutants results in increased abundance of Ozone] which results in decreased expression of IFI47 mRNA (PMID 34911549)
- [Air Pollutants results in increased abundance of Particulate Matter] which results in increased expression of IFIH1 mRNA (PMID 36008994)
- [Air Pollutants results in increased abundance of Soot] which results in increased expression of IFIH1 mRNA (PMID 34911549)
- [Air Pollutants results in increased abundance of [Ozone co-treated with Soot]] which results in decreased expression of IFIT1 mRNA (PMID 34911549)
- [Air Pollutants results in increased abundance of Ozone] which results in decreased expression of IFIT1 mRNA (PMID 34911549)
- [Air Pollutants results in increased abundance of Particulate Matter] which results in increased expression of IFIT1 mRNA (PMID 36008994)
- [Air Pollutants results in increased abundance of [Ozone co-treated with Soot]] which results in increased expression of IFIT1BL1 mRNA (PMID 34911549)
- [Air Pollutants results in increased abundance of Particulate Matter] which results in increased expression of IFIT2 mRNA (PMID 36008994)
- [Air Pollutants results in increased abundance of [Ozone co-treated with Soot]] which results in increased expression of IFIT3 mRNA (PMID 34911549)
- [Air Pollutants results in increased abundance of Ozone] which results in increased expression of IFIT3 mRNA (PMID 34911549)
- [Air Pollutants results in increased abundance of [Ozone co-treated with Soot]] which results in decreased expression of IFITM10 mRNA (PMID 34911549)
- [Air Pollutants results in increased abundance of Ozone] which results in decreased expression of IFITM10 mRNA (PMID 34911549)
- [Air Pollutants results in increased abundance of Soot] which results in increased expression of IFITM6 mRNA (PMID 34911549)
- [Air Pollutants results in increased abundance of Particulate Matter] which results in increased expression of IFNAR2 mRNA (PMID 30682754)
- [Air Pollutants results in increased abundance of [Carbon Monoxide co-treated with Nitrogen Oxides co-treated with Sulfur Dioxide]] which results in decreased expression of IFNG protein (PMID 29621558)
- [Air Pollutants results in increased abundance of Particulate Matter] which results in decreased expression of IFNG mRNA (PMID 32780721)
- [Air Pollutants results in increased abundance of Particulate Matter] which results in decreased expression of IFNG protein (PMID 29621558)
- [Air Pollutants results in increased abundance of Particulate Matter] which results in increased expression of IFNG protein (PMID 24886175, 32004873)
- [Air Pollutants results in increased abundance of [Ozone co-treated with Soot]] which results in increased expression of IFRD1 mRNA (PMID 34911549)
- [Air Pollutants results in increased abundance of Ozone] which results in increased expression of IFRD1 mRNA (PMID 34911549)
- [Air Pollutants results in increased abundance of Particulate Matter] which results in decreased expression of IFRD1 mRNA (PMID 32780721)
- [Air Pollutants results in increased abundance of [Ozone co-treated with Soot]] which results in increased expression of IFRD2 mRNA (PMID 34911549)
- [Air Pollutants results in increased abundance of [Ozone co-treated with Soot]] which results in increased expression of IFT22 mRNA (PMID 34911549)
- [Air Pollutants results in increased abundance of Ozone] which results in increased expression of IFT22 mRNA (PMID 34911549)
- [Air Pollutants results in increased abundance of [Ozone co-treated with Soot]] which results in increased expression of IFT25 mRNA (PMID 34911549)
- [Air Pollutants results in increased abundance of [Ozone co-treated with Soot]] which results in increased expression of IFT46 mRNA (PMID 34911549)
- [Air Pollutants results in increased abundance of [Ozone co-treated with Soot]] which results in increased expression of IFT56 mRNA (PMID 34911549)
- [Air Pollutants results in increased abundance of Particulate Matter] which results in increased expression of IFT56 mRNA (PMID 29883952)
- [Air Pollutants results in increased abundance of [Ozone co-treated with Soot]] which results in increased expression of IFT70A1 mRNA (PMID 34911549)
- [Air Pollutants results in increased abundance of Ozone] which results in increased expression of IFT70A1 mRNA (PMID 34911549)
- [Air Pollutants results in increased abundance of [Ozone co-treated with Soot]] which results in increased expression of IFT70B mRNA (PMID 34911549)
- [Air Pollutants results in increased abundance of [Ozone co-treated with Soot]] which results in increased expression of IFT74 mRNA (PMID 34911549)
- [Air Pollutants results in increased abundance of [Ozone co-treated with Soot]] which results in increased expression of IFT80 mRNA (PMID 34911549)
- [Air Pollutants results in increased abundance of [Ozone co-treated with Soot]] which results in increased expression of IFTAP mRNA (PMID 34911549)
- [Air Pollutants results in increased abundance of Ozone] which results in increased expression of IFTAP mRNA (PMID 34911549)
- [Air Pollutants results in increased abundance of Particulate Matter] which results in increased expression of IFTAP mRNA (PMID 32579111)
- [Air Pollutants results in increased abundance of Ozone] which results in increased expression of IGBP1 mRNA (PMID 27106289)
- [Air Pollutants results in increased abundance of Particulate Matter] which results in increased expression of IGBP1 mRNA (PMID 32579111)
- [Air Pollutants results in increased abundance of Particulate Matter] which results in increased expression of IGF1 mRNA (PMID 34416640)
- [Air Pollutants results in increased abundance of Ozone] which results in decreased expression of IGF2 mRNA (PMID 34911549)
- [Air Pollutants results in increased abundance of [Ozone co-treated with Soot]] which results in increased expression of IGF2BP1 mRNA (PMID 34911549)
- [Air Pollutants results in increased abundance of Ozone] which results in increased expression of IGF2BP1 mRNA (PMID 34911549)
- [Air Pollutants results in increased abundance of Particulate Matter] which affects the expression of IGFALS mRNA (PMID 32636363)
- [Air Pollutants results in increased abundance of [Ozone co-treated with Soot]] which results in decreased expression of IGFBP2 mRNA (PMID 34911549)
- [Air Pollutants results in increased abundance of Ozone] which results in decreased expression of IGFBP2 mRNA (PMID 34911549)
- [Air Pollutants results in increased abundance of [Ozone co-treated with Soot]] which results in decreased expression of IGFBP3 mRNA (PMID 34911549)
- [Air Pollutants results in increased abundance of Ozone] which results in decreased expression of IGFBP3 mRNA (PMID 27106289, 34911549)
- [Air Pollutants results in increased abundance of Particulate Matter] which results in decreased expression of IGFBP3 mRNA (PMID 34416640)
- [Air Pollutants results in increased abundance of Ozone] which results in decreased expression of IGFBP5 mRNA (PMID 34911549)
- [Air Pollutants results in increased abundance of [Ozone co-treated with Soot]] which results in decreased expression of IGFBP6 mRNA (PMID 34911549)
- [Air Pollutants results in increased abundance of Ozone] which results in decreased expression of IGFBP6 mRNA (PMID 34911549)
- [Air Pollutants results in increased abundance of Particulate Matter] which results in increased expression of IGFN1 mRNA (PMID 32579111)
- [Air Pollutants results in increased abundance of Ozone] which results in decreased expression of IGHA mRNA (PMID 34911549)
- [Air Pollutants results in increased abundance of [Ozone co-treated with Soot]] which results in decreased expression of IGHD mRNA (PMID 34911549)
- [Air Pollutants results in increased abundance of Ozone] which results in decreased expression of IGHD mRNA (PMID 34911549)
- [Air Pollutants results in increased abundance of Ozone] which results in decreased expression of IGHM mRNA (PMID 34911549)
- [Air Pollutants results in increased abundance of Particulate Matter] which results in decreased expression of IGHM mRNA (PMID 36008994)
- [Air Pollutants results in increased abundance of Particulate Matter] which results in increased expression of IGHMBP2 mRNA (PMID 32579111)
- [Air Pollutants results in increased abundance of [Ozone co-treated with Soot]] which results in decreased expression of IGHV14-2 mRNA (PMID 34911549)
- [Air Pollutants results in increased abundance of Ozone] which results in decreased expression of IGHV14-2 mRNA (PMID 34911549)
- [Air Pollutants results in increased abundance of Particulate Matter] which results in decreased expression of IGHV1-9 mRNA (PMID 29883952)
- [Air Pollutants results in increased abundance of [Ozone co-treated with Soot]] which results in decreased expression of IGHV7-1 mRNA (PMID 34911549)
- [Air Pollutants results in increased abundance of Ozone] which results in decreased expression of IGHV7-1 mRNA (PMID 34911549)
- [Air Pollutants results in increased abundance of Particulate Matter] which results in increased expression of IGIP mRNA (PMID 32579111)
- [Air Pollutants results in increased abundance of Ozone] which results in decreased expression of IGKC mRNA (PMID 34911549)
- [Air Pollutants results in increased abundance of [Ozone co-treated with Soot]] which results in decreased expression of IGKV1-110 mRNA (PMID 34911549)
- [Air Pollutants results in increased abundance of Particulate Matter] which results in decreased expression of IGKV1-132 mRNA (PMID 29883952)
- [Air Pollutants results in increased abundance of [Ozone co-treated with Soot]] which results in decreased expression of IGKV12-46 mRNA (PMID 34911549)
- [Air Pollutants results in increased abundance of Ozone] which results in decreased expression of IGKV12-46 mRNA (PMID 34911549)
- [Air Pollutants results in increased abundance of [Ozone co-treated with Soot]] which results in decreased expression of IGKV14-111 mRNA (PMID 34911549)
- [Air Pollutants results in increased abundance of [Ozone co-treated with Soot]] which results in decreased expression of IGKV15-103 mRNA (PMID 34911549)
- [Air Pollutants results in increased abundance of Ozone] which results in decreased expression of IGKV15-103 mRNA (PMID 34911549)
- [Air Pollutants results in increased abundance of Ozone] which results in decreased expression of IGKV16-104 mRNA (PMID 34911549)
- [Air Pollutants results in increased abundance of Ozone] which results in decreased expression of IGKV4-72 mRNA (PMID 34911549)
- [Air Pollutants results in increased abundance of [Ozone co-treated with Soot]] which results in decreased expression of IGKV5-43 mRNA (PMID 34911549)
- [Air Pollutants results in increased abundance of Ozone] which results in decreased expression of IGKV5-43 mRNA (PMID 34911549)
- [Air Pollutants results in increased abundance of [Ozone co-treated with Soot]] which results in decreased expression of IGKV6-17 mRNA (PMID 34911549)
- [Air Pollutants results in increased abundance of Ozone] which results in decreased expression of IGKV6-17 mRNA (PMID 34911549)
- [Air Pollutants results in increased abundance of [Ozone co-treated with Soot]] which results in decreased expression of IGKV6-23 mRNA (PMID 34911549)
- [Air Pollutants results in increased abundance of Ozone] which results in decreased expression of IGKV6-23 mRNA (PMID 34911549)
- [Air Pollutants results in increased abundance of Particulate Matter] which results in increased expression of IGKV6-25 mRNA (PMID 29883952)
- [Air Pollutants results in increased abundance of [Ozone co-treated with Soot]] which results in decreased expression of IGKV6-32 mRNA (PMID 34911549)
- [Air Pollutants results in increased abundance of [Ozone co-treated with Soot]] which results in decreased expression of IGKV8-24 mRNA (PMID 34911549)
- [Air Pollutants results in increased abundance of Ozone] which results in decreased expression of IGKV8-24 mRNA (PMID 34911549)
- [Air Pollutants results in increased abundance of Particulate Matter] which results in increased expression of IGKV8-30 mRNA (PMID 29883952)
- [Air Pollutants results in increased abundance of [Ozone co-treated with Soot]] which results in decreased expression of IGLC2 mRNA (PMID 34911549)
- [Air Pollutants results in increased abundance of Ozone] which results in decreased expression of IGLC2 mRNA (PMID 34911549)
- [Air Pollutants results in increased abundance of Particulate Matter] which results in increased expression of IGLON5 mRNA (PMID 32579111)
- [Air Pollutants results in increased abundance of [Ozone co-treated with Soot]] which results in decreased expression of IGLV1 mRNA (PMID 34911549)
- [Air Pollutants results in increased abundance of Ozone] which results in decreased expression of IGLV1 mRNA (PMID 34911549)
- [Air Pollutants results in increased abundance of [Ozone co-treated with Soot]] which results in decreased expression of IGSF10 mRNA (PMID 34911549)
- [Air Pollutants results in increased abundance of Ozone] which results in decreased expression of IGSF10 mRNA (PMID 27106289, 34911549)
- [Air Pollutants results in increased abundance of [Ozone co-treated with Soot]] which results in increased expression of IGSF11 mRNA (PMID 34911549)
- [Air Pollutants results in increased abundance of Particulate Matter] which results in increased expression of IGSF21 mRNA (PMID 32579111)
- [Air Pollutants results in increased abundance of [Ozone co-treated with Soot]] which results in decreased expression of IGSF6 mRNA (PMID 34911549)
- [Air Pollutants results in increased abundance of Soot] which results in increased expression of IGSF6 mRNA (PMID 34911549)
- [Air Pollutants results in increased abundance of Particulate Matter] which results in increased expression of IGSF8 mRNA (PMID 32579111)
- [Air Pollutants results in increased abundance of Particulate Matter] which results in increased expression of IGSF9B mRNA (PMID 32579111)
- [Air Pollutants results in increased abundance of [Ozone co-treated with Soot]] which results in decreased expression of IGTP mRNA (PMID 34911549)
- [Air Pollutants results in increased abundance of Ozone] which results in decreased expression of IGTP mRNA (PMID 34911549)
- [Air Pollutants results in increased abundance of Particulate Matter] which results in increased expression of IGTP mRNA (PMID 36008994)
- [Air Pollutants results in increased abundance of Particulate Matter] which results in increased expression of IIGP1 mRNA (PMID 36008994)
- [Air Pollutants results in increased abundance of Particulate Matter] which results in increased expression of IIGP1C mRNA (PMID 36008994)
- [Air Pollutants results in increased abundance of Particulate Matter] which results in decreased expression of IKBKB mRNA (PMID 29883952)
- [Air Pollutants results in increased abundance of Particulate Matter] which results in increased expression of IKBKB mRNA (PMID 25358444)
- N-(3,5-bis(trifluoromethyl)phenyl)-5-chloro-2-hydroxybenzamide inhibits the reaction [[Air Pollutants results in increased abundance of Particulate Matter] which results in increased expression of IKBKB mRNA] (PMID 25358444)
- [Air Pollutants results in increased abundance of Particulate Matter] which results in increased expression of IKBKE mRNA (PMID 20932730, 36008994)
- [Air Pollutants results in increased abundance of [Ozone co-treated with Soot]] which results in decreased expression of IKZF1 mRNA (PMID 34911549)
- [Air Pollutants results in increased abundance of [Ozone co-treated with Soot]] which results in decreased expression of IKZF3 mRNA (PMID 34911549)
- [Air Pollutants results in increased abundance of Ozone] which results in increased expression of IL10 mRNA (PMID 26203683)
- [Air Pollutants results in increased abundance of Particulate Matter] which results in decreased expression of IL10 mRNA (PMID 29883952, 32780721)
- [Air Pollutants results in increased abundance of [Ozone co-treated with Soot]] which results in decreased expression of IL10RA mRNA (PMID 34911549)
- [Air Pollutants results in increased abundance of Ozone] which results in decreased expression of IL10RA mRNA (PMID 34911549)
- [Air Pollutants results in increased abundance of Particulate Matter] which results in decreased expression of IL10RA mRNA (PMID 36008994)
- [Air Pollutants results in increased abundance of [Ozone co-treated with Soot]] which results in increased expression of IL11 mRNA (PMID 34911549)
- [Air Pollutants results in increased abundance of Ozone] which results in decreased expression of IL11RA1 mRNA (PMID 34911549)
- [Air Pollutants results in increased abundance of Particulate Matter] which results in decreased expression of IL12A mRNA (PMID 32636363)
- [Air Pollutants results in increased abundance of [Carbon Monoxide co-treated with Nitrogen Oxides co-treated with Sulfur Dioxide]] which results in decreased expression of IL13 mRNA (PMID 29621558)
- [Air Pollutants results in increased abundance of [Ozone co-treated with Soot]] which results in increased expression of IL13 mRNA (PMID 34911549)
- [Air Pollutants results in increased abundance of [Ozone co-treated with Soot]] which results in increased expression of IL13 protein (PMID 34911549)
- [Air Pollutants results in increased abundance of Ozone] promotes the reaction [Ovalbumin results in increased expression of IL13 mRNA] (PMID 24188200)
- [Air Pollutants results in increased abundance of Ozone] promotes the reaction [Ovalbumin results in increased expression of IL13 protein] (PMID 23747851)
- [Air Pollutants results in increased abundance of Ozone] which results in increased expression of IL13 mRNA (PMID 26203683, 34911549)
- [Air Pollutants results in increased abundance of Ozone] which results in increased expression of IL13 protein (PMID 34911549)
- [Air Pollutants results in increased abundance of Particulate Matter] which results in decreased expression of IL13 mRNA (PMID 29621558, 29883952)
- [Air Pollutants results in increased abundance of Particulate Matter] which results in increased expression of IL13RA1 mRNA (PMID 30682754)
- [Air Pollutants results in increased abundance of [Ozone co-treated with Soot]] which results in decreased expression of IL15RA mRNA (PMID 34911549)
- [Air Pollutants results in increased abundance of Particulate Matter] which results in decreased expression of IL15RA mRNA (PMID 32780721)
- [Air Pollutants results in increased abundance of [Ozone co-treated with Soot]] which results in decreased expression of IL16 mRNA (PMID 34911549)
- [Air Pollutants results in increased abundance of Ozone] which results in decreased expression of IL16 mRNA (PMID 34911549)
- [Air Pollutants results in increased abundance of [Carbon Monoxide co-treated with Nitrogen Oxides co-treated with Sulfur Dioxide]] which results in increased expression of IL17A protein (PMID 29621558)
- [Air Pollutants results in increased abundance of Ozone] which results in increased expression of IL17A mRNA (PMID 22474022, 24381131, 24823369)
- [Air Pollutants results in increased abundance of Ozone] which results in increased expression of IL17A protein (PMID 24823369)
- [[Air Pollutants results in increased abundance of Ozone] which results in increased expression of SAA3 mRNA] which results in increased expression of IL17A mRNA (PMID 24381131)
- [Air Pollutants results in increased abundance of Particulate Matter] which results in increased expression of IL17A protein (PMID 29621558)
- IL23A promotes the reaction [[Air Pollutants results in increased abundance of Ozone] which results in increased expression of IL17A protein] (PMID 27043160)
- IL6 promotes the reaction [[Air Pollutants results in increased abundance of Ozone] which results in increased expression of IL17A mRNA] (PMID 24381131)
- TNFRSF1B promotes the reaction [[Air Pollutants results in increased abundance of Ozone] which results in increased expression of IL17A mRNA] (PMID 24823369)
- [Air Pollutants results in increased abundance of Particulate Matter] which results in decreased expression of IL17F mRNA (PMID 29883952)
- [Air Pollutants results in increased abundance of [Ozone co-treated with Soot]] which results in increased expression of IL17RA mRNA (PMID 34911549)
- [Air Pollutants results in increased abundance of Ozone] which results in increased expression of IL17RA mRNA (PMID 34911549)
- [Air Pollutants results in increased abundance of Particulate Matter] which results in decreased expression of IL17RA mRNA (PMID 29883952)
- [Air Pollutants results in increased abundance of Soot] which results in increased expression of IL17RA mRNA (PMID 34911549)
- [Air Pollutants results in increased abundance of [Ozone co-treated with Soot]] which results in decreased expression of IL17RC mRNA (PMID 34911549)
- [Air Pollutants results in increased abundance of [Ozone co-treated with Soot]] which results in decreased expression of IL17RD mRNA (PMID 34911549)
- [Air Pollutants results in increased abundance of Ozone] which results in decreased expression of IL17RD mRNA (PMID 34911549)
- [Air Pollutants results in increased abundance of Ozone] which results in increased expression of IL18 mRNA (PMID 26731380)
- [Air Pollutants results in increased abundance of Particulate Matter] which results in increased expression of IL18 mRNA (PMID 32846909, 34029838, 38698414)
- [Air Pollutants results in increased abundance of Particulate Matter] which results in increased expression of IL18 protein (PMID 34029838)
- benzyloxycarbonyltyrosyl-valyl-alanyl-aspartic acid fluoromethyl ketone inhibits the reaction [[Air Pollutants results in increased abundance of Particulate Matter] which results in increased expression of IL18 mRNA] (PMID 34029838)
- benzyloxycarbonyltyrosyl-valyl-alanyl-aspartic acid fluoromethyl ketone inhibits the reaction [[Air Pollutants results in increased abundance of Particulate Matter] which results in increased expression of IL18 protein] (PMID 34029838)
- sodium bisulfide inhibits the reaction [[Air Pollutants results in increased abundance of Ozone] which results in increased expression of IL18 mRNA] (PMID 26731380)
- [Air Pollutants results in increased abundance of Particulate Matter] which results in increased expression of IL18RAP mRNA (PMID 34356074)
- [Air Pollutants results in increased abundance of Soot] which results in increased expression of IL18RAP mRNA (PMID 34911549)
- [Air Pollutants results in increased abundance of Particulate Matter] which results in increased expression of IL19 mRNA (PMID 20932730)
- Polyphenols inhibits the reaction [[Air Pollutants results in increased abundance of Particulate Matter] which results in increased expression of IL19 mRNA] (PMID 20932730)
- [Air Pollutants results in increased abundance of Particulate Matter] which results in increased expression of IL1A mRNA (PMID 30391838, 34150234)
- [[Air Pollutants results in increased abundance of Particulate Matter] which results in increased susceptibility to Lipopolysaccharides] which results in increased secretion of IL1A protein (PMID 37062408)
- [Air Pollutants results in increased abundance of [Ozone co-treated with Soot]] which affects the expression of IL1B mRNA (PMID 34911549)
- [Air Pollutants results in increased abundance of [Ozone co-treated with Soot]] which results in increased expression of IL1B protein (PMID 34911549)
- [Air Pollutants results in increased abundance of Ozone] which results in decreased expression of IL1B mRNA (PMID 34911549)
- [Air Pollutants results in increased abundance of Ozone] which results in increased expression of IL1B mRNA (PMID 26203683, 26731380)
- [Air Pollutants results in increased abundance of Ozone] which results in increased expression of IL1B protein (PMID 25010831, 34911549)
- [[Air Pollutants results in increased abundance of Particulate Matter] results in increased susceptibility to [Dietary Fats co-treated with Lipopolysaccharides co-treated with Adenosine Triphosphate]] which results in increased secretion of IL1B protein (PMID 37062408)
- [[Air Pollutants results in increased abundance of Particulate Matter] results in increased susceptibility to [Dietary Fats co-treated with Lipopolysaccharides]] which results in increased secretion of IL1B protein (PMID 37062408)
- [[Air Pollutants results in increased abundance of Particulate Matter] results in increased susceptibility to [Lipopolysaccharides co-treated with Adenosine Triphosphate]] which results in increased secretion of IL1B protein (PMID 37062408)
- [[Air Pollutants results in increased abundance of Particulate Matter] which co-treated with Ovalbumin] results in increased expression of IL1B mRNA (PMID 32846909)
- [Air Pollutants results in increased abundance of Particulate Matter] which results in increased expression of IL1B mRNA (PMID 20932730, 32004873, 32579111)
- [Air Pollutants results in increased abundance of Particulate Matter] which results in increased expression of IL1B protein (PMID 32569800, 34029838, 35795853)
- [[Air Pollutants results in increased abundance of Particulate Matter] which results in increased susceptibility to Dietary Fats] which results in increased expression of IL1B mRNA (PMID 37062408)
- [[Air Pollutants results in increased abundance of Particulate Matter] which results in increased susceptibility to Dietary Fats] which results in increased secretion of IL1B protein (PMID 37062408)
- [[Air Pollutants results in increased abundance of Particulate Matter] which results in increased susceptibility to Lipopolysaccharides] which results in increased secretion of IL1B protein (PMID 37062408)
- [Air Pollutants results in increased abundance of Soot] which results in increased expression of IL1B mRNA (PMID 34911549)
- Air Pollutants results in increased expression of and results in increased cleavage of IL1B protein (PMID 31313453)
- benzyloxycarbonyltyrosyl-valyl-alanyl-aspartic acid fluoromethyl ketone inhibits the reaction [[Air Pollutants results in increased abundance of Particulate Matter] which results in increased expression of IL1B mRNA] (PMID 34029838)
- Cytochalasin D inhibits the reaction [[Air Pollutants results in increased abundance of Particulate Matter] which results in increased expression of IL1B mRNA] (PMID 37062408)
- [Lipopolysaccharides affects the susceptibility to [Air Pollutants results in increased abundance of Particulate Matter]] which results in increased expression of IL1B protein (PMID 37062408)
- NFE2L2 protein affects the reaction [[Air Pollutants results in increased abundance of Particulate Matter] which results in increased expression of IL1B mRNA] (PMID 32579111)
- NFE2L2 protein affects the reaction [[Lipopolysaccharides affects the susceptibility to [Air Pollutants results in increased abundance of Particulate Matter]] which results in increased expression of IL1B protein] (PMID 37062408)
- NLRP3 protein affects the reaction [[[Air Pollutants results in increased abundance of Particulate Matter] results in increased susceptibility to [Dietary Fats co-treated with Lipopolysaccharides]] which results in increased secretion of IL1B protein] (PMID 37062408)
- NLRP3 protein affects the reaction [[[Air Pollutants results in increased abundance of Particulate Matter] which results in increased susceptibility to Dietary Fats] which results in increased secretion of IL1B protein] (PMID 37062408)
- Plant Preparations inhibits the reaction [Air Pollutants results in increased expression of IL1B mRNA] (PMID 21030725)
- Polyphenols inhibits the reaction [[Air Pollutants results in increased abundance of Particulate Matter] which results in increased expression of IL1B mRNA] (PMID 20932730)
- salvianolic acid B inhibits the reaction [[Air Pollutants results in increased abundance of Particulate Matter] which results in increased expression of IL1B mRNA] (PMID 35795853)
- salvianolic acid B inhibits the reaction [[Air Pollutants results in increased abundance of Particulate Matter] which results in increased expression of IL1B protein] (PMID 35795853)
- sodium bisulfide inhibits the reaction [[Air Pollutants results in increased abundance of Ozone] which results in increased expression of IL1B mRNA] (PMID 26731380)
- sodium bisulfide inhibits the reaction [[Air Pollutants results in increased abundance of Ozone] which results in increased expression of IL1B protein] (PMID 25010831)
- ST2825 inhibits the reaction [[Air Pollutants results in increased abundance of Particulate Matter] which results in increased expression of IL1B mRNA] (PMID 35795853)
- ST2825 inhibits the reaction [[Air Pollutants results in increased abundance of Particulate Matter] which results in increased expression of IL1B protein] (PMID 35795853)
- TLR3 protein affects the reaction [[Air Pollutants results in increased abundance of Particulate Matter] which results in increased expression of IL1B mRNA] (PMID 35247710)
